Long COVID: The Nature of Thrombotic Sequelae Determines the Necessity of Early Anticoagulation
Long COVID: The Nature of Thrombotic Sequelae Determines the Necessity of Early Anticoagulation. Chengyue Wang, et al. Front Cell Infect Microbiol. 2022;12:861703. PMC9016198, F2

Mechanisms of endothelial injury promoting thrombosis and CLS in acute COVID-19 and long COVID. After vascular endothelial injury, there may be weakened anticoagulant properties, increased permeability and leukocyte adhesion. TF expression on ECs surface is up-regulated. Antithrombin III, TF pathway inhibitor and protein C system are damaged and lose anticoagulant properties. Injured ECs can release vWF, factor VIII and PS exposure to promote a hypercoagulable state. Furthermore, ECs can increase the expression of chemokines on their surface, promote neutrophil recruitment, and participate in thrombosis. SARS-CoV-2 and cytokines (such as TNF-α, IL-1, IL-6) damage the vascular endothelium, resulting in ECs contraction, connections separating and the appearance of intracellular gaps. The general increase in capillary permeability forms a local or SCLS. The increased permeability of pulmonary capillary endothelial injury can lead to plasma entering the alveolar cavity and form hypoxemia. Furthermore, hypoxia aggravates the contraction of pulmonary capillary ECs which thicken and narrow the capillaries, ultimately causing pulmonary hypertension. The plasma and some erythrocytes in the pulmonary capillaries are pushed into the alveolar space, further aggravating respiratory dysfunction and ARDS. As the disease progresses, injury to circulating blood cells and vascular endothelium can activate cytokines release, resulting in extensive capillary ECs damage, increasing the transport channel diameter and vessels permeability, and albumin leakage in the blood vessels.
